A lipid-related gene of Arabidopsis thaliana (LIPID MAPS Proteome Database).

EC Number: 1.11.1.12
Summary: Encodes glutathione peroxidase.
Catalytic Activity: 2 glutathione + a lipid hydroperoxide = glutathione disulfide + lipid + 2 H(2)O.
Function: Protects cells and enzymes from oxidative damage, by catalyzing the reduction of hydrogen peroxide, lipid peroxides and organic hydroperoxide, by glutathione. {ECO:0000250}.
Induction: By salt stress, osmotic stress, metals and heat treatment. Up-regulated by abscisic acid (ABA) and auxin. {ECO:0000269 PubMed:14617062}.
Similarity: Belongs to the glutathione peroxidase family. {ECO:0000305}.
Subcellular Location: Plastid, chloroplast stroma {ECO:0000269 PubMed:12766230}.
Tissue Specificity: Expressed in leaves, stems, flowers, green siliques and seeds. {ECO:0000269 PubMed:14617062}.
KEGG pathways: Arachidonic acid metabolism; Glutathione metabolism
Reactome pathways: Synthesis of 12-eicosatetraenoic acid derivatives; Synthesis of 5-eicosatetraenoic acids
GO function: glutathione peroxidase activity (IEA); phospholipid-hydroperoxide glutathione peroxidase activity (IEA)
GO process: response to oxidative stress (IEA)
GO component: chloroplast (IDA); chloroplast envelope (IDA); chloroplast stroma (IDA); chloroplast thylakoid membrane (IDA)
Domains: Glutathione peroxidase; Glutathione peroxidase active site; Glutathione peroxidase conserved site; Thioredoxin-like fold

This is GPX1, phospholipid hydroperoxide glutathione peroxidase 1 (Arabidopsis thaliana).